aliskiren
Type: chemical
Organism: Homo sapiens
Identifier: CHEBI:601027

Targets:
aliskiren (chemical) down-regulates the activity of REN by chemical inhibition. PMID 18307734